ANAPC1: innate immunity interactions
Curated in InnateDB. Organism: Homo sapiens.

RELB interacts with ANAPC1 (physical association; ANAPC1 dna). chromatin immunoprecipitation assay, fibroblast, dermis, PMID 25255445